# SH2B1 (SH2B adaptor protein 1)

Organism: Homo sapiens
Source: PhosphoSitePlus regulatory sites

Modified sites with a known effect (3):
- S161 phosphorylation: SLRSVGRsVRGSVRG | function: intracellular localization | process: cell motility, induced; cell adhesion, altered | note: regulates focal adhesion size and number | PMID 21878491
- S165 phosphorylation: VGRSVRGsVRGILQW | function: intracellular localization | process: cell motility, induced; cell adhesion, altered | note: regulates focal adhesion size and number | PMID 21878491
- Y753 phosphorylation: PRAINNQySFV____ | process: cell growth, inhibited; signaling pathway regulation | note: Expression of NGF-responsive genes reduced, inhibit NGF signaling pathway | PMID 29229648

Protein type: Adaptor/scaffold
UniProt: Q9NRF2
